Kamminga2017 - Metabolic model of Mycoplasma hyopneumoniae growth (BioModels MODEL1704250001): genome-scale metabolic model of Mesomycoplasma hyopneumoniae
Kamminga2017 - Metabolic model of Mycoplasma hyopneumoniae growth
This model is described in the article:
Metabolic modeling of energy balances in Mycoplasma hyopneumoniae shows that pyruvate addition increases growth rate.
Kamminga T, Slagman SJ, Bijlsma JJE, Martins Dos Santos VAP, Suarez-Diez M, Schaap PJ.
Biotechnol. Bioeng. 2017 Jun; :
Mycoplasma hyopneumoniae is cultured on large-scale to produce antigen for inactivated whole-cell vaccines against respiratory disease in pigs. However, the fastidious nutrient requirements of this minimal bacterium and the low growth rate make it challenging to reach sufficient biomass yield for antigen production. In this study, we sequenced the genome of M. hyopneumoniae strain 11 and constructed a high quality constraint-based genome-scale metabolic model of 284 chemical reactions and 298 metabolites. We validated the model with time-series data of duplicate fermentation cultures to aim for an integrated model describing the dynamic profiles measured in fermentations. The model predicted that 84% of cellular energy in a standard M. hyopneumoniae cultivation was used for non-growth associated maintenance and only 16% of cellular energy was used for growth and growth associated maintenance. Following a cycle of model-driven experimentation in dedicated fermentation experiments, we were able to increase the fraction of cellular energy used for growth through pyruvate addition to the medium. This increase in turn led to an increase in growth rate and a 2.3 times increase in the total biomass concentration reached after 3-4 days of fermentation, enhancing the productivity of the overall process. The model presented provides a solid basis to understand and further improve M. hyopneumoniae fermentation processes. Biotechnol. Bioeng. 2017;9999: 1-9. © 2017 Wiley Periodicals, Inc.

The model has 293 reactions, 298 metabolites and 133 genes. Metabolites by compartment: cytoplasm 247, extracellular 51.

Subsystems (reactions, genes):
- Reactions with no subsystem: 188, 106
- Transport reactions: 53, 27
- Exchange and demand reactions: 52, 0

Biomass reaction AAbiomass_mol: 2793 L-valine + 294 L-glutamine + 9220 glycine + 18651 L-glutamate + 2422 L-histidine + 6837 L-proline + 1366 L-tyrosine + 9318 L-aspartate + 3202 L-serine + 54 L-asparagine + 67 L-cysteine + 100 L-methionine + 2489 L-threonine + 5122 L-phenylalanine + 9824 L-alanine + 3913 L-arginine + 1858 L-isoleucine + 1741 L-lysine + 1864 L-tryptophan + 21313 L-leucine => AAbiomass

Biomass reaction Biomass_synthesis: 11.53 H2O + 11.53 ATP + 0.62 PROT_g + 0.001 ACP_g + 0.05 DNA_g + 0.065 RNA_g + 0.2 LIPIDS + 0.015 AAbiomass_g => 11.53 ADP + 11.53 H+ + 11.53 phosphate + BIOMASS_g